Organism: Homo sapiens
Source: CollecTRI2
Regulator class: transcription cofactor
Content: signed links from curated resources and from text mining of abstracts (ExTRI2); counts in brackets are statements of an increase or a decrease

Activated targets (3):
- COL2A1 (collagen type II alpha 1 chain): ExTRI2; PMID 20347762
- SLTM (SAFB like transcription modulator): ExTRI2; PMID 24969180
- SOX9 (SRY-box transcription factor 9): ExTRI2; PMID 20347762

Targets with no sign in the literature, given a positive sign by the database's default rules (2):
- IL33 (interleukin 33): ExTRI2; PMID 23273896
- IL10 (interleukin 10): ExTRI2; PMID 23273896

Regulator: MED31 (mediator complex subunit 31)
